Valnemulin
KEGG compound C12066

Properties:
Formula: C31H52N2O5S
Exact mass: 564.3597
Mol weight: 564.82

Comment:
Same as: D08665

Cross-references:
CAS: 101312-92-9
PubChem: 14219
ChEBI: 29705
NIKKAJI: J1.823.748B
